LNPEP: innate immunity interactions
Curated in InnateDB. Organism: Homo sapiens.

- STAT5B interacts with LNPEP (physical association; LNPEP dna). chromatin immunoprecipitation array, CD4-positive, alpha-beta T cell, peripheral blood, PMID 24497979
- TNKS interacts with LNPEP (physical association). pull down, PMID 10988299